EC 2.4.1.183: alpha-1,3-glucan synthase

Reaction catalysed:
- [(1->3)-alpha-D-glucosyl](n) + UDP-alpha-D-glucose = [(1->3)-alpha-D-glucosyl](n+1) + UDP + H(+)
Comments:
- A glucan primer is needed to begin the reaction, which brings about elongation of the glucan chains.
Class: Transferases (EC 2.-.-.-) > Glycosyltransferases (EC 2.4.-.-) > Hexosyltransferases (EC 2.4.1.-)
Rhea reactions: [(1->3)-alpha-D-glucosyl](n) + UDP-alpha-D-glucose = [(1->3)-alpha-D-glucosyl](n+1) + UDP + H(+) (RHEA:19749)

Swiss-Prot proteins (5 in 1 organisms):
- Schizosaccharomyces pombe (strain 972 / ATCC 24843) (Fission yeast): ags1 (Q9USK8), mok11 (Q09854), mok12 (Q9UUL4), mok13 (Q9Y719), mok14 (Q9Y704)
